Pathway figure: Quantification of CpG Motifs in rAAV Genomes: Avoiding the Toll
Paper: Quantification of CpG Motifs in rAAV Genomes: Avoiding the Toll. J. Fraser Wright. Mol Ther. 2020 Aug 5;28(8):1756-1758. PMC7403467, F1
Text mining of the figure suggests these Homo sapiens genes: PDC, MYD88, TLR9, IFNG, CD4, IL4, IL10

Caption: Vector Genome PAMP CpG Content Determines the Fate of rAAV-Transduced Hepatocytes(A) After systemic administration, AAV vectors containing DNA with high PAMP CpG content (a, red genome) transduce hepatocytes, leading to expression of the therapeutic (tx) protein but also cell surface presentation of capsid-derived peptides (red triangles) by major histocompatibility complex (MHC) class 1 molecules (b). A fraction of the vector dose enters proximal lymph nodes and is taken up by plasmacytoid dendritic cells (pDCs) (c), where vector DNA is processed in the lysosome and activates the TLR9-MyD88 pathway, and conventional dendritic cells (cDCs) (d), where vector capsid-derived peptides (red ovals) are presented by MHC class 2 molecules, recruiting capsid-specific CD4+ T cell help. These events lead to licensing and maturation of cDCs and activation of capsid-specific CD8+ CTLs (e) that proliferate, migrate to the liver, and eliminate transduced hepatocytes (f). (B) AAV vectors containing DNA with low PAMP CpG content (g, green genome) similarly transduce hepatocytes but do not activate the TLR9-MyD88 pathway. CTLs are not formed, transduced hepatocytes are not eliminated, and cell-surface capsid peptide presentation wanes (h). In both cases AAV vectors activate the humoral arm of the immune response (i), leading to capsid antibodies.
